CDCA7L: pathway-derived functional interactions
Reactome functional interaction network. Organism: Homo sapiens.

- CDCA7L is acted on by [expression control] BATF, E2F1, EP300, TFAP2C.